3,4',5-trimethoxystilbene
Mus musculus, Comparative Toxicogenomics Database, MeSH C497286

3,4',5-trimethoxystilbene results in decreased activity of protein:
- Cyp1a2 (PMID 16684708)

Effects on cell and tissue processes:
- 3,4',5-trimethoxystilbene results in increased xenobiotic metabolic process, in Hepatocytes, Cell Line, Tumor (PMID 27159630)
- [3,4',5-trimethoxystilbene results in increased xenobiotic metabolic process] which results in increased reduction of thiazolyl blue, in Hepatocytes, Cell Line, Tumor (PMID 27159630)
